MNXR194627: reaction in the MetaNetX namespace

Reaction: adenosine 3',5'-bisphosphate (MNXM1103458) + 4-isopropylphenyl sulfate (MNXM1128605) + H(+) (MNXM1) = 3'-phosphoadenylyl sulfate (MNXM1104555) + 4-isopropylphenol (MNXM128981)
Mass and charge balanced.

The same reaction in each source database:
- Rhea 66576: 4-isopropylphenol + 3'-phosphoadenylyl sulfate = 4-isopropylphenyl sulfate + adenosine 3',5'-bisphosphate + H(+)
